ModelSEED biochemistry: compounds

H2O (cpd00001): formula H2O, charge 0, mass 18.0; SMILES O; InChIKey XLYOFNOQVPJJNP-UHFFFAOYSA-N; synonyms BOUND WATER; H3O+; HO-; HOH; Hydroxide ion; OH; OH-; WATER; KEGG C00001, C01328; MetaCyc OH, OXONIUM, WATER; ChEBI 15377; BiGG h2o, oh1; takes part in 17848 reactions
ATP (cpd00002): formula C10H12N5O13P3, charge -4, mass 504.0; SMILES Nc1ncnc2c1ncn2[C@@H]1O[C@H](COP(=O)([O-])OP(=O)([O-])OP(=O)([O-])[O-])[C@@H](O)[C@H]1O; InChIKey ZKHQWZAMYRWXGA-KQYNXXCUSA-J; synonyms Adenosine 5'-triphosphate; adenosine 5'-triphosphate(4-); adenosine-5'-triphosphate; adenosine-triphosphate; adenylpyrophosphate; KEGG C00002; MetaCyc ATP; ChEBI 30616; BiGG atp; takes part in 4000 reactions
NAD (cpd00003): formula C21H26N7O14P2, charge -1, mass 662.0; SMILES NC(=O)c1ccc[n+]([C@@H]2O[C@H](COP(=O)([O-])OP(=O)([O-])OC[C@H]3O[C@@H](n4cnc5c(N)ncnc54)[C@H](O)[C@@H]3O)[C@@H](O)[C@H]2O)c1; InChIKey BAWFJGJZGIEFAR-NNYOXOHSSA-M; synonyms DPN; DPN+; DPN-ox; Diphosphopyridine nucleotide; NAD anion; NAD(+); NAD+; NAD-ox; KEGG C00003; MetaCyc NAD; ChEBI 57540; BiGG nad; takes part in 3196 reactions
NADH (cpd00004): formula C21H27N7O14P2, charge -2, mass 663.0; SMILES NC(=O)C1=CN([C@@H]2O[C@H](COP(=O)([O-])OP(=O)([O-])OC[C@H]3O[C@@H](n4cnc5c(N)ncnc54)[C@H](O)[C@@H]3O)[C@@H](O)[C@H]2O)C=CC1; InChIKey BOPGDPNILDQYTO-NNYOXOHSSA-L; synonyms DPNH; NAD-reduced; NADH dianion; NADH+H+; NADH2; Nicotinamide adenine dinucleotide - reduced; Nicotinamideadeninedinucleotide-reduced; Reduced nicotinamide adenine dinucleotide; KEGG C00004; MetaCyc NADH; ChEBI 57945; BiGG nadh; takes part in 3105 reactions
NADPH (cpd00005): formula C21H26N7O17P3, charge -4, mass 742.0; SMILES NC(=O)C1=CN([C@@H]2O[C@H](COP(=O)([O-])OP(=O)([O-])OC[C@H]3O[C@@H](n4cnc5c(N)ncnc54)[C@H](OP(=O)([O-])[O-])[C@@H]3O)[C@@H](O)[C@H]2O)C=CC1; InChIKey ACFIXJIJDZMPPO-NNYOXOHSSA-J; synonyms 2'-O-phosphonatoadenosine 5'-{3-[1-(3-carbamoyl-1,4-dihydropyridin-1-yl)-1,4-anhydro-D-ribitol-5-yl] diphosphate}; NADP(H); NADP-red; NADP-reduced; NADPH tetraanion; NADPH+H+; NADPH2; Nicotinamide adenine dinucleotide phosphate - reduced; KEGG C00005; MetaCyc NADPH; ChEBI 57783; BiGG nadph; takes part in 4409 reactions
NADP (cpd00006): formula C21H25N7O17P3, charge -3, mass 741.0; SMILES NC(=O)c1ccc[n+]([C@@H]2O[C@H](COP(=O)([O-])OP(=O)([O-])OC[C@H]3O[C@@H](n4cnc5c(N)ncnc54)[C@H](OP(=O)([O-])[O-])[C@@H]3O)[C@@H](O)[C@H]2O)c1; InChIKey XJLXINKUBYWONI-NNYOXOHSSA-K; synonyms 2'-O-phosphonatoadenosine 5'-{3-[1-(3-carbamoylpyridinio)-1,4-anhydro-D-ribitol-5-yl] diphosphate}; NADP trianion; NADP(+); NADP+; NADP-ox; NADP-oxidized; Nicotinamide adenine dinucleotide phosphate; Nicotinamide adenine dinucleotide phosphate -; KEGG C00006; MetaCyc NADP; ChEBI 58349; BiGG nadp; takes part in 4418 reactions
O2 (cpd00007): formula O2, charge 0, mass 32.0; SMILES O=O; InChIKey MYMOFIZGZYHOMD-UHFFFAOYSA-N; synonyms Disauerstoff; E 948; E-948; E948; OXYGEN MOLECULE; Oxygen; [OO]; dioxygen; KEGG C00007; MetaCyc OXYGEN-MOLECULE; ChEBI 15379; BiGG o2; takes part in 7109 reactions
ADP (cpd00008): formula C10H12N5O10P2, charge -3, mass 425.0; SMILES Nc1ncnc2c1ncn2[C@@H]1O[C@H](COP(=O)([O-])OP(=O)([O-])[O-])[C@@H](O)[C@H]1O; InChIKey XTWYTFMLZFPYCI-KQYNXXCUSA-K; synonyms 5'-O-[(phosphonatooxy)phosphinato]adenosine; ADP trianion; Adenosine 5'-diphosphate; Adenosine 5'-phosphate; adenosine 5'-diphosphate; adenosine 5'-pyrophosphate; adenosine pyrophosphate; adenosine-5'-diphosphate; KEGG C00008, G11113; MetaCyc ADP; ChEBI 456216; BiGG adp; takes part in 2890 reactions
Phosphate (cpd00009): formula HO4P, charge -2, mass 96.0; SMILES O=P([O-])([O-])O; InChIKey NBIIXXVUZAFLBC-UHFFFAOYSA-L; synonyms H2PO4-; HPO4(2-); HPO4-2; HPO42-; HYDROGENPHOSPHATE ION; INORGANIC PHOSPHATE GROUP; Orthophosphate; Orthophosphoric acid; KEGG C00009; MetaCyc CPD-16459, CPD-20124, Pi; ChEBI 43474; BiGG pi; takes part in 3237 reactions
CoA (cpd00010): formula C21H32N7O16P3S, charge -4, mass 764.0; SMILES CC(C)(COP(=O)([O-])OP(=O)([O-])OC[C@H]1O[C@@H](n2cnc3c(N)ncnc32)[C@H](O)[C@@H]1OP(=O)([O-])[O-])[C@@H](O)C(=O)NCCC(=O)NCCS; InChIKey RGJOEKWQDUBAIZ-IBOSZNHHSA-J; synonyms 3'-phosphonatoadenosine 5'-{3-[(3R)-3-hydroxy-2,2-dimethyl-4-oxo-4-({3-oxo-3-[(2-sulfanylethyl)amino]propyl}amino)butyl] diphosphate}; Co-A-SH; CoA-SH; Coenzyme A; CoenzymeA; Coenzyme_a; HS-CoA; co-A; KEGG C00010; MetaCyc CO-A; ChEBI 57287; BiGG coa; takes part in 3297 reactions
CO2 (cpd00011): formula CO2, charge 0, mass 44.0; SMILES O=C=O; InChIKey CURLTUGMZLYLDI-UHFFFAOYSA-N; synonyms CARBON DIOXIDE; Carbon dioxide; E 290; E-290; E290; R-744; [CO2]; carbon dioxide; KEGG C00011; MetaCyc CARBON-DIOXIDE; ChEBI 16526; BiGG co2; takes part in 2758 reactions
PPi (cpd00012): formula HO7P2, charge -3, mass 176.0; SMILES O=P([O-])([O-])OP(=O)([O-])O; InChIKey XPPKVPWEQAFLFU-UHFFFAOYSA-K; synonyms Diphosphate; Diphosphoric acid; HP2O7(3-); PP; Pyrophosphate; Pyrophosphoric acid; diphosphate; hydrogen diphosphate; KEGG C00013; MetaCyc PPI; ChEBI 33019; BiGG ppi; takes part in 2419 reactions
NH3 (cpd00013): formula H4N, charge 1, mass 18.0; SMILES [NH4+]; InChIKey QGZKDVFQNNGYKY-UHFFFAOYSA-O; synonyms Ammonia; Ammonia ion; Ammonium; Ammonium(1+); NH4(+); NH4+; NH4plus; [NH4](+); KEGG C00014, C01342; MetaCyc AMMONIA, AMMONIUM; ChEBI 28938; BiGG nh3, nh4; takes part in 952 reactions
UDP (cpd00014): formula C9H11N2O12P2, charge -3, mass 402.0; SMILES O=c1ccn([C@@H]2O[C@H](COP(=O)([O-])OP(=O)([O-])[O-])[C@@H](O)[C@H]2O)c(=O)[nH]1; InChIKey XCCTYIAWTASOJW-XVFCMESISA-K; synonyms 5'-O-[(phosphonatooxy)phosphinato]uridine; UDP trianion; Uridine 5'-diphosphate; uridine 5'-diphosphate; uridine 5'-diphosphate trianion; uridine 5'-diphosphate(3-); uridine-5'-diphosphate; uridine-diphosphate; KEGG C00015, G10619; MetaCyc UDP; ChEBI 58223; BiGG udp; takes part in 2105 reactions
S-Adenosyl-L-methionine (cpd00017): formula C15H23N6O5S, charge 1, mass 399.0; SMILES C[S+](CC[C@H]([NH3+])C(=O)[O-])C[C@H]1O[C@@H](n2cnc3c(N)ncnc32)[C@H](O)[C@@H]1O; InChIKey MEFKEPWMEQBLKI-AIRLBKTGSA-O; synonyms (S)-S-adenosyl-L-methionine; (R,S)-AdoMet; (R,S)-AdoMet zwitterion; (R,S)-S-adenosyl-L-methionine zwitterion; (S,S)-AdoMet; (S,S)-AdoMet zwitterion; (S,S)-S-adenosyl-L-methionine zwitterion; 2-S-adenosyl-L-methionine; KEGG C00019; MetaCyc S-ADENOSYLMETHIONINE; ChEBI 142093, 142094, 59789; BiGG amet; takes part in 1876 reactions
AMP (cpd00018): formula C10H12N5O7P, charge -2, mass 346.0; SMILES Nc1ncnc2c1ncn2[C@@H]1O[C@H](COP(=O)([O-])[O-])[C@@H](O)[C@H]1O; InChIKey UDMBCSSLTHHNCD-KQYNXXCUSA-L; synonyms 5'-AMP; 5'-Adenosine monophosphate; 5'-Adenylic acid; 5'-O-phosphonatoadenosine; 5'-adenosine monophosphate; 5'-adenylic acid; AMP dianion; AMP(2-); KEGG C00020; MetaCyc AMP; ChEBI 456215; BiGG amp; takes part in 1390 reactions
S-Adenosyl-homocysteine (cpd00019): formula C14H20N6O5S, charge 0, mass 384.0; SMILES Nc1ncnc2c1ncn2[C@@H]1O[C@H](CSCC[C@H]([NH3+])C(=O)[O-])[C@@H](O)[C@H]1O; InChIKey ZJUKTBDSGOFHSH-WFMPWKQPSA-N; synonyms 2-S-adenosyl-L-homocysteine; 5'-S-[(3S)-3-azaniumyl-3-carboxylatopropyl]-5'-thioadenosine; S-(5'-adenosyl)-homocysteine; S-adenosyl-L-homocysteine; S-adenosylhomocysteine; AdoHcy; S-Adenosyl-L-homocysteine; S-Adenosylhomocysteine; KEGG C00021; MetaCyc ADENOSYL-HOMO-CYS; ChEBI 57856; BiGG ahcys; takes part in 1672 reactions
H2O2 (cpd00025): formula H2O2, charge 0, mass 34.0; SMILES OO; InChIKey MHAJPDPJQMAIIY-UHFFFAOYSA-N; synonyms HOOH; HYDROGEN PEROXIDE; Hydrogen peroxide; Hydrogenperoxide; Hydroperoxide; Oxydol; [OH(OH)]; bis(hydridooxygen)(O--O); KEGG C00027; MetaCyc HYDROGEN-PEROXIDE; ChEBI 16240; BiGG h2o2; takes part in 824 reactions
UDP-glucose (cpd00026): formula C15H22N2O17P2, charge -2, mass 564.0; SMILES O=c1ccn([C@@H]2O[C@H](COP(=O)([O-])OP(=O)([O-])O[C@H]3O[C@H](CO)[C@@H](O)[C@H](O)[C@H]3O)[C@@H](O)[C@H]2O)c(=O)[nH]1; InChIKey HSCJRCZFDFQWRP-JZMIEXBBSA-L; synonyms UDP-D-glucose; UDP-alpha-D-glucopyranose; UDP-alpha-D-glucose; UDPG; UDPglucose; Uridine 5'-(trihydrogen diphosphate) alpha-D-gucopyranosyl ester; Uridine diphosphate glucose; uridine 5'-[3-alpha-D-glucopyranosyl diphosphate]; KEGG C00029, G10608; MetaCyc CPD-12575; ChEBI 58885; BiGG udpg; takes part in 748 reactions
GDP (cpd00031): formula C10H12N5O11P2, charge -3, mass 441.0; SMILES Nc1nc2c(ncn2[C@@H]2O[C@H](COP(=O)([O-])OP(=O)([O-])[O-])[C@@H](O)[C@H]2O)c(=O)[nH]1; InChIKey QGWNDRXFNXRZMB-UUOKFMHZSA-K; synonyms 5'-O-[(phosphonatooxy)phosphinato]guanosine; GDP trianion; Guanosine 5'-diphosphate; Guanosine diphosphate; guanosine 5'-diphosphate; guanosine 5'-diphosphate trianion; guanosine 5'-diphosphate(3-); guanosine-5'-diphosphate; KEGG C00035, G10620; MetaCyc GDP; ChEBI 58189; BiGG gdp; takes part in 503 reactions
Glycine (cpd00033): formula C2H5NO2, charge 0, mass 75.0; SMILES [NH3+]CC(=O)[O-]; InChIKey DHMQDGOQFOQNFH-UHFFFAOYSA-N; synonyms 2-azaniumylacetate; Aminoacetic acid; Gly; aminoacetic acid; gly; KEGG C00037; MetaCyc GLY; ChEBI 57305; BiGG gly; takes part in 313 reactions
Succinate (cpd00036): formula C4H4O4, charge -2, mass 116.0; SMILES O=C([O-])CCC(=O)[O-]; InChIKey KDYFGRWQOYBRFD-UHFFFAOYSA-L; synonyms (-)OOC-CH2-CH2-COO(-); Butanedionic acid; Ethylenesuccinic acid; Succinic acid; butanedioate; butanedioic acid; butanedioic acid, ion(2-); ethylenesuccinic acid; KEGG C00042; MetaCyc SUC; ChEBI 30031; BiGG succ; takes part in 616 reactions
GSH (cpd00042): formula C10H16N3O6S, charge -1, mass 306.0; SMILES [NH3+][C@@H](CCC(=O)N[C@@H](CS)C(=O)NCC(=O)[O-])C(=O)[O-]; InChIKey RWSXRVCMGQZWBV-WDSKDSINSA-M; synonyms 5-L-Glutamyl-L-cysteinylglycine; Glutathione; L-gamma-glutamyl-L-cysteinylglycine; N-(N-gamma-L-Glutamyl-L-cysteinyl)glycine; Reduced glutathione; Reducedglutathione; gamma-L-Glutamyl-L-cysteinyl-glycine; gamma-L-glutamyl-L-cysteinyl-glycine; KEGG C00051; MetaCyc GLUTATHIONE; ChEBI 57925; BiGG gthrd; takes part in 321 reactions
CMP (cpd00046): formula C9H12N3O8P, charge -2, mass 322.0; SMILES Nc1ccn([C@@H]2O[C@H](COP(=O)([O-])[O-])[C@@H](O)[C@H]2O)c(=O)n1; InChIKey IERHLVCPSMICTF-XVFCMESISA-L; synonyms 5'-O-phosphonatocytidine; 5'-cytidylic acid; CMP dianion; CMP(2-); Cytidine 5'-monophosphate; Cytidine-5'-monophosphate; Cytidine-5-monophosphate dianion; Cytidylic acid; KEGG C00055, G10621; MetaCyc CMP; ChEBI 60377; BiGG cmp; takes part in 455 reactions
Formate (cpd00047): formula CHO2, charge -1, mass 45.0; SMILES O=C[O-]; InChIKey BDAGIHXWWSANSR-UHFFFAOYSA-M; synonyms FORM; Formic acid; HCO2 anion; Methanoic acid; aminate; formiate; formic acid; formic acid, ion(1-); KEGG C00058; MetaCyc FORMATE; ChEBI 15740; BiGG for; takes part in 300 reactions
H+ (cpd00067): formula H, charge 1, mass 1.0; SMILES [H+]; InChIKey GPRLSGONYQIRFK-UHFFFAOYSA-N; synonyms H(+); Hydron; Proton; hydrogen ion; hydrogen(1+); hydron; proton; KEGG C00080; MetaCyc PROTON; ChEBI 15378; BiGG h; takes part in 27648 reactions
Malonyl-CoA (cpd00070): formula C24H33N7O19P3S, charge -5, mass 849.0; SMILES CC(C)(COP(=O)([O-])OP(=O)([O-])OC[C@H]1O[C@@H](n2cnc3c(N)ncnc32)[C@H](O)[C@@H]1OP(=O)([O-])[O-])[C@@H](O)C(=O)NCCC(=O)NCCSC(=O)CC(=O)[O-]; InChIKey LTYOQGRJFJAKNA-DVVLENMVSA-I; synonyms 3'-phosphonatoadenosine 5'-{3-[(3R)-4-{[3-({2-[(3-carboxylatoacetyl)sulfanyl]ethyl}amino)-3-oxopropyl]amino}-3-hydroxy-2,2-dimethyl-4-oxobutyl] diphosphate}; MalCoA; Malonyl coenzyme A; malonyl coenzyme A; malonylCoenzyme A; KEGG C00083; MetaCyc MALONYL-COA; ChEBI 57384; BiGG malcoa; takes part in 601 reactions
3'-Phosphomononucleotide (cpd00124): formula C5H9O7PR, charge -1, mass 213.0
Molybdenum (cpd00131): formula Mo, charge 2, mass 96.0; SMILES [Mo+2]; InChIKey MMVYPOCJESWGTC-UHFFFAOYSA-N; synonyms Mo++; Mo+2; Mo2+; MoII; molybdenum ion; molybdenum(II); MetaCyc MO+2; reaction: NH3 + 6 H+ + Fe-Mo cofactor => Molybdenum + 9 H2S + N2 + Homocitrate + 7 Fe+2 (rxn19698)